12-oxophytodienoate reductase (12-oxophytodienoate reductase 3, OPR3, UniProt Q9FUP0)

Organism: Arabidopsis thaliana
Cofactors: FMN
EC: 1.3.1.42

Function
Specifically cleaves olefinic bonds in cyclic enones (PubMed:11094980). Involved in the biosynthesis of jasmonic acid (JA) and perhaps in biosynthesis or metabolism of other oxylipin signaling moleclules (PubMed:29291349, PubMed:10872231, PubMed:10973494). Required for the spatial and temporal regulation of JA levels during dehiscence of anthers, promoting the stomium degeneration program (PubMed:10899973, PubMed:10973494). In vitro, reduces 9S,13S-12-oxophytodienoic acid (9S,13S-OPDA) and 9R,13R-OPDA to 9S,13S-OPC-8:0 and 9R,13R-OPC-8:0, respectively (PubMed:10872231). Can detoxify the explosive 2,4,6-trinitrotoluene (TNT) in vitro by catalyzing its nitroreduction to form hydroxylamino-dinitrotoluene (HADNT) (PubMed:19605548).

Reactions catalysed
8-[(1R,2R)-3-oxo-2-{(Z)-pent-2-enyl}cyclopentyl]octanoate + NADP <= Dinor-12-oxo-phytodienoate + NADPH + Hydrogen Ion